1-hydroxy-1-hydroperoxynonane
Homo sapiens, Comparative Toxicogenomics Database, MeSH C405904

1-hydroxy-1-hydroperoxynonane results in increased activity of protein:
- CEBPB (PMID 17366569)

1-hydroxy-1-hydroperoxynonane results in increased expression of mRNA:
- CXCL8 (PMID 17366569)

1-hydroxy-1-hydroperoxynonane results in increased secretion of protein:
- CXCL8 (PMID 17366569)

Interactions in context:
- 3-(4-methylphenylsulfonyl)-2-propenenitrile inhibits the reaction [1-hydroxy-1-hydroperoxynonane results in increased secretion of CXCL8 protein] (PMID 17366569)
